H2-DMb1: innate immunity interactions
Curated in InnateDB. Organism: Mus musculus.

Irf8 interacts with H2-DMb1 (physical association; H2-DMb1 dna). chromatin immunoprecipitation array, macrophage, ascites, PMID 21731497